MNXR109959: reaction in the MetaNetX namespace

Reaction: GDP + a ganglioside Fuc-GM1 (d18:1(4E)) = GM1 + GDP-L-fucose
Not balanced or not checked.
Compounds:
- GDP (MNXM1103287; keggG:G10620)
- a ganglioside Fuc-GM1 (d18:1(4E)) (MNXM41354; chebi:78607), C62H105N3O35*, charge -1, SMILES [*]C(=O)N[C@@H](CO[C@@H]1O[C@H](CO)[C@@H](O[C@@H]2O[C@H](CO)[C@H](O[C@@H]3O[C@H](CO)[C@H](O)[C@H](O[C@@H]4O[C@H](CO)[C@H](O)[C@H](O)[C@H]4O[C@@H]4O[C@@H](C)[C@@H](O)[C@@H](O)[C@@H]4O)[C@H]3NC(C)=O)[C@H](O[C@]3(C(=O)[O-])C[C@H](O)[C@@H](NC(C)=O)[C@H]([C@H](O)[C@H](O)CO)O3)[C@H]2O)[C@H](O)[C@H]1O)[C@H](O)/C=C/CCCCCCCCCCCCC
- GM1 (MNXM727106; keggG:G00110)
- GDP-L-fucose (MNXM731357; keggG:G10615)
EC numbers: 2.4.1.-

The same reaction in each source database:
- KEGG R05944: GDP-L-fucose + GM1 <=> GDP + Fucosyl-GM1
